Operon: yclJ to yclK operon
Species: Bacillus subtilis 168
Database: SubtiWiki

Genes in order:
1. yclJ (BSU_03750): two-component response regulator (OmpR family)
2. yclK (BSU_03760): two-component sensor kinase

Activated by: resD
